Coenzyme A biosynthesis in Gamma-proteobacterium EBAC31A08

Class: Cofactor biosynthesis

Sub-pathway: CoA from (R)-pantothenate
Step 5 of 5: Dephospho-CoA kinase, gene coaE, UniProt Q9F7L5, EC 2.7.1.24
  3'-dephospho-CoA + ATP = ADP + CoA + H(+) [RHEA:18245]
  Location: Cytoplasm
  Evidence for the pathway: by sequence model
